GAMT (Homo sapiens): relations recorded in Comparative Toxicogenomics Database
Gene-to-gene relations here were derived automatically, often by joining two papers through a shared chemical. They need not mean that one gene acts on the other.

GAMT has its expression controlled by FGF2 [PMID 37664457]; PPARA [PMID 19710929]; TGFB1 [PMID 30165855]; TP53 [PMID 15016801].
GAMT is affected by 17beta-estradiol [PMID 30165855]; 5-fluorouracil [PMID 15352031]; Copper [PMID 20971185]; Heliotrine [PMID 26100227]; Lactic Acid [PMID 30851411]; Senkirkine [PMID 26100227]; ammonia [PMID 20227315]; aristolochic acid A [PMID 33212167]; benzo[a]pyrene [PMID 22209252, 27901495, 33411230]; bis(2-chloroethyl) sulfide [PMID 25102026]; bisphenol A [PMID 25181051, 30245210, 30816183, 30903817, 32145629, 32528016 and 4 more]; butanal [PMID 26079696]; carmustine [PMID 15980968]; cisplatin [PMID 27392435]; copper(II) sulfate [PMID 19549813]; crocidolite asbestos [PMID 29523930]; cyclosporin A [PMID 20106945, 23830897, 25562108]; entinostat [PMID 27188386]; ethyl methanesulfonate [PMID 23649840]; hydralazine [PMID 17183730]; ivermectin [PMID 32959892]; lead(0) [PMID 19921347]; methyl methanesulfonate [PMID 23649840]; methylmercury chloride [PMID 28001369]; paracetamol [PMID 19103213, 29067470].
GAMT is affected by pirinixic acid [PMID 19710929]; propanal [PMID 26079696]; urethane [PMID 28818685]; valproic acid [PMID 17183730, 17292431, 21427059, 23179753, 23665938, 25979313 and 2 more].